Category: Anion exchange
Organism: Homo sapiens
Source: UniProt keyword, keyword

Members (13):
- SLC22A11, SLC26A1, SLC26A11, SLC26A6, SLC26A7, SLC26A8, SLC4A1, SLC4A11, SLC4A2, SLC4A3, SLC4A5, SLC4A8, SLC4A9